homoserine kinase (thrH, PA1757)

Organism: Pseudomonas aeruginosa PAO1
Location: Cytoplasmic
General function: L-serine biosynthetic process, threonine biosynthetic process, threonine biosynthetic process, tetrahydrofolate biosynthetic process
Specific function: homoserine kinase activity, phosphoserine phosphatase activity, phosphoserine:homoserine phosphotransferase activity, 4-amino-4-deoxychorismate synthase activity, magnesium ion binding

Gene Ontology
Function: homoserine kinase activity; phosphoserine phosphatase activity; phosphoserine:homoserine phosphotransferase activity; 4-amino-4-deoxychorismate synthase activity; magnesium ion binding
Process: L-serine biosynthetic process; threonine biosynthetic process; threonine biosynthetic process; tetrahydrofolate biosynthetic process